Sphingosine 1-phosphate receptor 3
Homo sapiens, CORUM

G protein coupled receptors (GPCRs) form homo- and hetero-dimers or -oligomers, which are functionally important. Lysophosphatidic acid (LPA) and sphingosine-1-phosphate (S1P) are bioactive lysophopholipids involved in diverse biological processes. The study examined homo- and hetero-dimerization among three major LPA receptors (LPA(1-3)), three major S1P receptors (S1P(1-3)), as well as OGR1 and GPR4. LPA receptors form homo- and hetero-dimers within the LPA receptor subgroup and hetero-dimers with other receptors (S1P(1-3) and GPR4) (PMID: 17023202).

Synonyms: S1PR3 homodimer
Functions: sphingosine-1-phosphate receptor signaling pathway; G protein-coupled receptor signaling pathway
Drugs: Fingolimod is an FDA-approved sphingosine 1-phosphate (S1P) receptor agonist (PMID: 38031996).
Cell line: HEK293 cells
Purification: beta galactosidase complementation
Reference: PMID 17023202

Subunits (1):
- S1PR3 (sphingosine-1-phosphate receptor 3): Sphingosine 1-phosphate receptor 3; 2 copies
